Left side:
- kanamycin A [kanamycin A(4+)]: CHEBI:58214; formula C18H40N4O11, charge 4; SMILES [NH3+]C[C@H]1O[C@H](O[C@H]2[C@H](O)[C@@H](O[C@H]3O[C@H](CO)[C@@H](O)[C@H]([NH3+])[C@H]3O)[C@H]([NH3+])C[C@@H]2[NH3+])[C@H](O)[C@@H](O)[C@@H]1O
- CTP [CTP(4−)]: CHEBI:37563; formula C9H12N3O14P3, charge -4; SMILES Nc1ccn([C@@H]2O[C@H](COP(=O)([O-])OP(=O)([O-])OP(=O)([O-])[O-])[C@@H](O)[C@H]2O)c(=O)n1
Right side:
- 4'-cytidylylkanamycin A [4'-cytidylylkanamycin A(3+)]: CHEBI:233206; formula C27H51N7O18P, charge 3; SMILES Nc1ccn([C@@H]2O[C@H](COP(=O)([O-])O[C@H]3[C@H](O)[C@@H](O)[C@@H](O[C@H]4[C@H](O)[C@@H](O[C@H]5O[C@H](CO)[C@@H](O)[C@H]([NH3+])[C@H]5O)[C@H]([NH3+])C[C@@H]4[NH3+])O[C@@H]3C[NH3+])[C@@H](O)[C@H]2O)c(=O)n1
- diphosphate [diphosphate(3−)]: CHEBI:33019; formula HO7P2, charge -3; SMILES O=P([O-])([O-])OP(=O)([O-])O
Reaction SMILES (left to right): [NH3+]C[C@H]1O[C@H](O[C@H]2[C@H](O)[C@@H](O[C@H]3O[C@H](CO)[C@@H](O)[C@H]([NH3+])[C@H]3O)[C@H]([NH3+])C[C@@H]2[NH3+])[C@H](O)[C@@H](O)[C@@H]1O.NC1=NC(=O)N([C@@H]2O[C@H](COP(=O)([O-])OP(=O)([O-])OP(=O)([O-])[O-])[C@@H](O)[C@H]2O)C=C1>>NC1=NC(=O)N([C@@H]2O[C@H](COP(=O)([O-])O[C@H]3[C@H](O)[C@@H](O)[C@@H](O[C@H]4[C@H](O)[C@@H](O[C@H]5O[C@H](CO)[C@@H](O)[C@H]([NH3+])[C@H]5O)[C@H]([NH3+])C[C@@H]4[NH3+])O[C@@H]3C[NH3+])[C@@H](O)[C@H]2O)C=C1.O=P([O-])([O-])OP(=O)([O-])O
Status: approved, chemically balanced.

Enzymes curated in Swiss-Prot (2 proteins, 2 organisms):
- Staphylococcus aureus: knt, Aminoglycoside nucleotidyltransferase (4') (P05057; experimental; PMID:21040710)
- Bacillus sp: knt, Aminoglycoside nucleotidyltransferase (4') (P05058; by similarity)

Literature: PMID:21040710

These participants make up RHEA:83691: kanamycin A + CTP = 4'-cytidylylkanamycin A + diphosphate
